CDC42BPG protein (gene CDC42BPG, UniProt A6QP95, BMDBP01202)

Organism: Bos taurus
Type: enzyme
General function: Involved in ATP binding

Associated metabolites:
Zinc; ADP